Dithionite
Homo sapiens, Comparative Toxicogenomics Database, MeSH D004227

Dithionite results in increased activity of protein:
- ACHE, CASP3 (PMID 33617922)

Dithionite results in increased expression of protein:
- BAX, CASP3 (PMID 33617922)

Dithionite results in decreased expression of protein:
- BCL2 (PMID 33617922)

Interactions in context:
- dihydroactinidiolide inhibits the reaction [Dithionite results in increased expression of BAX protein] (PMID 33617922)
- dihydroactinidiolide inhibits the reaction [Dithionite results in decreased expression of BCL2 protein] (PMID 33617922)
- Dithionite inhibits the reaction [Asbestos, Crocidolite results in increased cleavage of C5 protein] (PMID 10777245)
- Dithionite inhibits the reaction [Asbestos, Serpentine results in increased cleavage of C5 protein] (PMID 10777245)
- [dihydroactinidiolide co-treated with Dithionite] results in increased expression of HMOX1 mRNA (PMID 33617922)
- [dihydroactinidiolide co-treated with Dithionite] results in increased expression of NFE2L2 mRNA (PMID 33617922)

Effects on cell and tissue processes:
- dihydroactinidiolide inhibits the reaction [Dithionite results in decreased cellular metabolic process], in Neurons, Cell Line, Tumor (PMID 33617922)
- Dithionite results in decreased cellular metabolic process, in Neurons, Cell Line, Tumor (PMID 33617922)
- Dithionite results in increased protein oxidation, in Neurons, Cell Line, Tumor (PMID 33617922)
- Dithionite affects reactive nitrogen species metabolic process, in Neurons, Cell Line, Tumor (PMID 33617922)
- [Dithionite affects reactive nitrogen species metabolic process] which results in increased abundance of Nitrites, in Neurons, Cell Line, Tumor (PMID 33617922)
- dihydroactinidiolide inhibits the reaction [[Dithionite affects reactive oxygen species metabolic process] which results in increased abundance of Reactive Oxygen Species], in Neurons, Cell Line, Tumor, Intracellular Space (PMID 33617922)
- Dithionite affects reactive oxygen species metabolic process, in Neurons, Cell Line, Tumor, Intracellular Space (PMID 33617922)
- [Dithionite affects reactive oxygen species metabolic process] which results in increased abundance of Reactive Oxygen Species, in Neurons, Cell Line, Tumor, Intracellular Space (PMID 33617922)
